MNXR197121: reaction in the MetaNetX namespace

Reaction: myo-inositol + D-galactosylononitol = galactinol + 1D-5-O-methyl-myo-inositol
Mass and charge balanced.
Compounds:
- myo-inositol (MNXM1105941; chebi:17268), C6H12O6, charge 0, SMILES O[C@H]1[C@H](O)[C@@H](O)[C@H](O)[C@@H](O)[C@H]1O
- D-galactosylononitol (MNXM7240; metacycM:CPD-8058), C13H24O11, charge 0, SMILES CO[C@H]1[C@H](O)[C@@H](O)[C@@H](O)[C@@H](O)[C@@H]1O[C@H]1O[C@H](CO)[C@H](O)[C@H](O)[C@H]1O
- galactinol (MNXM1371207; metacycM:CPD-458), C12H22O11, charge 0, SMILES OC[C@H]1O[C@H](O[C@H]2[C@H](O)[C@H](O)[C@H](O)[C@@H](O)[C@@H]2O)[C@H](O)[C@@H](O)[C@H]1O
- 1D-5-O-methyl-myo-inositol (MNXM3145; chebi:15975), C7H14O6, charge 0, SMILES CO[C@H]1[C@H](O)[C@@H](O)[C@@H](O)[C@@H](O)[C@@H]1O
EC numbers: 2.4.1

The same reaction in each source database:
- MetaCyc RXN-8292: sequoyitol + galactinol = D-galactosylononitol + myo-inositol
